class a rhodopsin peptide melanin concentrating hormone
Organism: Homo sapiens
Source: GPCRdb, functional category of intercellular communication
Parent category: receptor

Members (2):
MCHR1, MCHR2